Pathway figure: Mechanism of ICL repair in the FA pathway on collision of a replication fork with an ICL
Paper: Stress and DNA repair biology of the Fanconi anemia pathway. Simonne Longerich, et al. Blood. 2014 Oct 30;124(18):2812-2819. PMC4314529, F1
Candidate Homo sapiens genes, from OCR of the figure and alias matching: SLX4, MUS81, FAN1, BRCA1, USP1

Caption: Mechanism of ICL repair in the FA pathway on collision of a replication fork with an ICL. The FA pathway is composed of ≥16 genes (A, B, C, D1, D2, E, F, G, I, K, L, M, N, O, P, and Q). The encoded proteins can be subdivided within the FA pathway into 3 groups: (1) proteins that make up the core complex; (2) the FANCI and FANCD2 proteins, which compose the ID2 complex; and (3) downstream effector proteins. (A) The FA pathway is activated during S phase of the cell cycle or on the detection of ICLs and DNA damage caused by other agents, including endogenous acetaldehydes. The FA core complex is recruited to the damage site through its interaction with the MHF1-MHF2-FANCM complex. (B) The ID2 complex becomes monoubiquitinated and remains associated with the DNA damage. The B-L-100 complex mediates the ubiquitination reaction, with the other 2 core subcomplexes (A-G-20 and C-E-F) playing accessory roles that remain to be elucidated. (C) Specialized endonucleases, in particular XPF/FANCQ-ERCC1 in complex with SLX4/FANCP, incise the DNA. (D) Within chromatin, the monoubiquitinated ID2 complex recruits DNA repair proteins including BRCA1, BRCA2/FANCD1, FANCJ, PALB2/FANCN, and RAD51C/FANCO. (E) Following successful repair, deubiquitination of the ID2 complex by USP1-UAF1 promotes its release from chromatin.
